Left side:
- (1S,4S)-4-[(4-hydroxyphenyl)methyl]-2,5-diazaspiro[bicyclo[3.2.1]octane-6,1'-cyclohexan]-4'-one [(1S,4S)-4-[(4-hydroxyphenyl)methyl]-2,5-diazaspiro[bicyclo[3.2.1]octane-6,1'-cyclohexan]-4'-one(1+)]: CHEBI:233175; formula C18H25N2O2, charge 1; SMILES O=C1CCC2(CC1)C[C@H]1C[NH+]2[C@@H](Cc2ccc(O)cc2)CN1
- S-adenosyl-L-methionine [S-adenosyl-L-methionine zwitterion]: CHEBI:59789; formula C15H23N6O5S, charge 1; SMILES C[S+](CC[C@H]([NH3+])C(=O)[O-])C[C@H]1O[C@@H](n2cnc3c(N)ncnc32)[C@H](O)[C@@H]1O
Right side:
- (1S,4S)-4-[(4-hydroxyphenyl)methyl]-2-methyl-2,5-diazaspiro[bicyclo[3.2.1]octane-6,1'-cyclohexan]-4'-one [(1S,4S)-4-[(4-hydroxyphenyl)methyl]-2-methyl-2,5-diazaspiro[bicyclo[3.2.1]octane-6,1'-cyclohexan]-4'-one(1+)]: CHEBI:233176; formula C19H27N2O2, charge 1; SMILES CN1C[C@H](Cc2ccc(O)cc2)[NH+]2C[C@@H]1CC21CCC(=O)CC1
- S-adenosyl-L-homocysteine [S-adenosyl-L-homocysteine zwitterion]: CHEBI:57856; formula C14H20N6O5S, charge 0; SMILES Nc1ncnc2c1ncn2[C@@H]1O[C@H](CSCC[C@H]([NH3+])C(=O)[O-])[C@@H](O)[C@H]1O
- H(+) [hydron]: CHEBI:15378; formula H, charge 1; SMILES [H+]
Reaction SMILES (left to right): O=C1CCC2(CC1)C[C@H]1C[NH+]2[C@@H](CC2=CC=C(O)C=C2)CN1.C[S+](CC[C@H]([NH3+])C(=O)[O-])C[C@H]1O[C@@H](N2C=NC3=C2N=CN=C3N)[C@H](O)[C@@H]1O>>CN1C[C@H](CC2=CC=C(O)C=C2)[NH+]2C[C@@H]1CC21CCC(=O)CC1.NC1=NC=NC2=C1N=CN2[C@@H]1O[C@H](CSCC[C@H]([NH3+])C(=O)[O-])[C@@H](O)[C@H]1O.[H+]
Status: approved, chemically balanced.

Enzymes curated in Swiss-Prot (1 proteins, 1 organisms):
- Cladobotryum sp: FrzE, N-methyltransferase FrzE (A0A7T8F1L3; physiological direction left-to-right; experimental; PMID:33372776)

Literature: PMID:33372776

These participants make up RHEA:83587: (1S,4S)-4-[(4-hydroxyphenyl)methyl]-2,5-diazaspiro[bicyclo[3.2.1]octane-6,1'-cyclohexan]-4'-one + S-adenosyl-L-methionine = (1S,4S)-4-[(4-hydroxyphenyl)methyl]-2-methyl-2,5-diazaspiro[bicyclo[3.2.1]octane-6,1'-cyclohexan]-4'-one + S-adenosyl-L-homocysteine + H(+)
